Sh3glb1: innate immunity interactions
Curated in InnateDB. Organism: Mus musculus.

Sh3glb1 interacts with Becn1 (physical association). coimmunoprecipitation, fibroblast, embryonic fibroblast cell line, PMID 17891140